The MrdA/MrdB Complex for Synthesis and Positioning of Peptidoglycan (MrdAB) Family (TC 8.A.254)
============================================================

Transporter Classification Database family. Class 8: Accessory Factors Involved in Transport; subclass 8.A: Auxiliary transport proteins.

The MrdA/MrdB (PBP2/RodA) Complex for Synthesis

and Positioning of Peptidoglycan (MrdAB) Family

Peptidoglycan (PG) is synthetized during cell division and elongation. PG forms an extracellular polymer crucial for cellular viability, the synthesis of which is the target of many antibiotics. PG assembly requires a glycosyltransferase (GT) to generate a glycan polymer using a Lipid II substrate, which is then crosslinked to the existing PG via a transpeptidase (TP) reaction. A Shape, Elongation, Division and Sporulation (SEDS) GT enzyme and a Class B Penicillin Binding Protein (PBP) form the core of the multi-protein complex required for PG assembly. Nygaard et al. 2023 used single particle cryo-EM to determine the structure of a cell elongation-specific E. coli RodA-PBP2 (MrdBA) complex.The Lipid II binding sites were identofied, and a mechanism was propsed for Lipid II-dependent polymerization. This suggests how the movement of the glycan strand from the Lipid II polymerization site of RodA towards the TP site of PBP2, functionally linking these two central enzymatic activities, are required for cell wall peptidoglycan biosynthesis.